VPS39
Type: protein
Organism: Homo sapiens
Identifier: Q96JC1
Protein name: Vam6/Vps39-like protein

Curated causal relations that act on it:
- ACVR1 (Activin receptor type-1) up-regulates the activity of VPS39 by binding.
  Evidence (PMID 12941698; Chlorocebus aethiops): TLP interacts with TGF-β and activin receptors in vivo. Endogenous TLP associates with both active and kinase-deficient TGF-beta and activin type II receptors, but interacts with the common-mediator Smad4 only in the presence of TGF-beta/activin signaling.
- TGFBR1 (TGF-beta receptor type-1) up-regulates the activity of VPS39 by binding.
  Evidence (PMID 12941698; Chlorocebus aethiops): TLP interacts with TGF-β and activin receptors in vivo. Endogenous TLP associates with both active and kinase-deficient TGF-beta and activin type II receptors, but interacts with the common-mediator Smad4 only in the presence of TGF-beta/activin signaling.
- TGFBR2 (TGF-beta receptor type-2) up-regulates the activity of VPS39 by binding.
  Evidence (PMID 12941698; Chlorocebus aethiops): TLP interacts with TGF-β and activin receptors in vivo. Endogenous TLP associates with both active and kinase-deficient TGF-beta and activin type II receptors, but interacts with the common-mediator Smad4 only in the presence of TGF-beta/activin signaling.